# 3-geranyl-3-[(Z)-2-isocyanoethenyl]indole synthase
KEGG ortholog K22841
Symbol: famD2
EC: 2.5.1.146

Reactions catalysed
  Geranyl diphosphate + 3-[(Z)-2-Isocyanoethenyl]-1H-indole <=> 3-Geranyl-3-[(Z)-2-isocyanoethenyl]-1H-indole + Diphosphate (R12089)

Functional classification
  KEGG Orthology (KO) > Not Included in Pathway or Brite > Unclassified: metabolism > Enzymes with EC numbers
  Enzymes > 2. Transferases > 2.5  Transferring alkyl or aryl groups, other than methyl groups > 2.5.1  Transferring alkyl or aryl groups, other than methyl groups (only sub-subclass identified to date) > 2.5.1.146  3-geranyl-3-[(Z)-2-isocyanoethenyl]indole synthase

References
  Li S et al. Hapalindole/Ambiguine Biogenesis Is Mediated by a Cope Rearrangement, C-C Bond-Forming Cascade. J Am Chem Soc 137:15366-9 (2015) doi:10.1021/jacs.5b10136
